Compound: Nalpha-Methylhistidine
KEGG compound C03298
Also called: N-Methyl-L-histidine

Properties
- Formula: C7H11N3O2
- Exact mass: 169.0851
- Mol weight: 169.1811

Reactions
- S-Adenosyl-L-methionine + L-Histidine <=> S-Adenosyl-L-homocysteine + Nalpha-Methylhistidine (R10523, EC 2.1.1.44)
- S-Adenosyl-L-methionine + Nalpha-Methylhistidine <=> S-Adenosyl-L-homocysteine + N,N-Dimethylhistidine (R10524, EC 2.1.1.44)

Cross-references
- CAS: 24886-03-1
- PubChem: 6154
- ChEBI: 50601
- PDB-CCD: E9V[PDBj]
- NIKKAJI: J286.413D
